Protoporphyrin-IX biosynthesis in Pyrobaculum islandicum (strain DSM 4184 / JCM 9189 / GEO3)

Class: Porphyrin-containing compound metabolism

Sub-pathway: 5-aminolevulinate from L-glutamyl-tRNA(Glu)
Step 1 of 2: Glutamyl-tRNA reductase, gene hemA (Pisl_0096), UniProt A1RQP7, EC 1.2.1.70
  (S)-4-amino-5-oxopentanoate + tRNA(Glu) + NADP(+) = L-glutamyl-tRNA(Glu) + NADPH + H(+) [RHEA:12344]
  Evidence for the pathway: by sequence model
Step 2 of 2: Glutamate-1-semialdehyde 2,1-aminomutase, gene hemL (Pisl_0114), UniProt A1RQR5, EC 5.4.3.8
  (S)-4-amino-5-oxopentanoate = 5-aminolevulinate [RHEA:14265]
  Cofactors: pyridoxal 5'-phosphate
  Location: Cytoplasm
  Evidence for the pathway: by sequence model

Sub-pathway: coproporphyrinogen-III from 5-aminolevulinate
Step 2 of 4: Probable porphobilinogen deaminase, gene hemC (Pisl_0050), UniProt A1RQK2, EC 2.5.1.61
  4 porphobilinogen + H2O = hydroxymethylbilane + 4 NH4(+) [RHEA:13185]
  Cofactors: dipyrromethane
  Function: Tetrapolymerization of the monopyrrole PBG into the hydroxymethylbilane pre-uroporphyrinogen in several discrete steps.
  Evidence for the pathway: by sequence model
